Equation: an alpha-D-Man-(1->3)-beta-D-Man-(1->4)-beta-D-GlcNAc-(1->4)-alpha-D-GlcNAc-diphospho-di-trans,poly-cis-dolichol + GDP-alpha-D-mannose = an alpha-D-Man-(1->3)-[alpha-D-Man-(1->6)]-beta-D-Man-(1->4)-beta-D-GlcNAc-(1->4)-alpha-D-GlcNAc-diphospho-di-trans,poly-cis-dolichol + GDP + H(+)
Left side:
- an alpha-D-Man-(1->3)-beta-D-Man-(1->4)-beta-D-GlcNAc-(1->4)-alpha-D-GlcNAc-diphospho-di-trans,poly-cis-dolichol: POLYMER:19513; formula C48H82N2O27P2(C5H8)n-1, charge (-2)(0)n-1; polymer of CHEBI:132510
- GDP-alpha-D-mannose [GDP-α-D-mannose(2−)]: CHEBI:57527; formula C16H23N5O16P2, charge -2; SMILES Nc1nc2c(ncn2[C@@H]2O[C@H](COP(=O)([O-])OP(=O)([O-])O[C@H]3O[C@H](CO)[C@@H](O)[C@H](O)[C@@H]3O)[C@@H](O)[C@H]2O)c(=O)[nH]1
Right side:
- an alpha-D-Man-(1->3)-[alpha-D-Man-(1->6)]-beta-D-Man-(1->4)-beta-D-GlcNAc-(1->4)-alpha-D-GlcNAc-diphospho-di-trans,poly-cis-dolichol: POLYMER:19515; formula C54H92N2O32P2(C5H8)n-1, charge (-2)(0)n-1; polymer of CHEBI:132511
- GDP [GDP(3−)]: CHEBI:58189; formula C10H12N5O11P2, charge -3; SMILES Nc1nc2c(ncn2[C@@H]2O[C@H](COP(=O)([O-])OP(=O)([O-])[O-])[C@@H](O)[C@H]2O)c(=O)[nH]1
- H(+) [hydron]: CHEBI:15378; formula H, charge 1; SMILES [H+]
Status: approved, chemically balanced.

Enzymes curated in Swiss-Prot (13 proteins, 13 organisms):
- Homo sapiens (Human): ALG2 (Q9H553; physiological direction left-to-right; experimental; PMID:12684507, PMID:35136180)
- Saccharomyces cerevisiae (strain ATCC 204508 / S288c) (Baker's yeast): ALG2 (P43636; physiological direction left-to-right; experimental; PMID:16878994, PMID:35136180)
- Candida albicans (strain SC5314 / ATCC MYA-2876) (Yeast): ALG2 (Q59LF2; physiological direction left-to-right; by similarity)
- Candida glabrata (strain ATCC 2001 / BCRC 20586 / JCM 3761 / NBRC 0622 / NRRL Y-65 / CBS 138) (Yeast) (Nakaseomyces glabratus): ALG2 (Q6FJJ9; physiological direction left-to-right; by similarity)
- Debaryomyces hansenii (strain ATCC 36239 / CBS 767 / BCRC 21394 / JCM 1990 / NBRC 0083 / IGC 2968) (Yeast) (Torulaspora hansenii): ALG2 (Q6BVA4; physiological direction left-to-right; by similarity)
- Dictyostelium discoideum (Social amoeba): alg2 (Q7KWM5; physiological direction left-to-right; by similarity)
- Eremothecium gossypii (strain ATCC 10895 / CBS 109.51 / FGSC 9923 / NRRL Y-1056) (Yeast) (Ashbya gossypii): ALG2 (Q755C1; physiological direction left-to-right; by similarity)
- Kluyveromyces lactis (strain ATCC 8585 / CBS 2359 / DSM 70799 / NBRC 1267 / NRRL Y-1140 / WM37) (Yeast) (Candida sphaerica): ALG2 (Q6CWQ0; physiological direction left-to-right; by similarity)
- Mus musculus (Mouse): Alg2 (Q9DBE8; physiological direction left-to-right; by similarity)
- Neurospora crassa (strain ATCC 24698 / 74-OR23-1A / CBS 708.71 / DSM 1257 / FGSC 987): alg-2 (Q8X0H8; physiological direction left-to-right; by similarity)
- Rhizomucor pusillus: ALG2 (O94738; physiological direction left-to-right; by similarity)
- Schizosaccharomyces pombe (strain 972 / ATCC 24843) (Fission yeast): alg2 (Q96WW6; physiological direction left-to-right; by similarity)
- Yarrowia lipolytica (strain CLIB 122 / E 150) (Yeast) (Candida lipolytica): ALG2 (Q6C3V7; physiological direction left-to-right; by similarity)

Literature: PMID:16878994, PMID:19282279, PMID:35136180

Enzyme classification: EC 2.4.1.257, GDP-Man:Man2GlcNAc2-PP-dolichol alpha-1,6-mannosyltransferase
Gene Ontology function: GO:0102704 GDP-Man:Man(2)GlcNAc(2)-PP-Dol alpha-1,6-mannosyltransferase activity
Cross-references: MetaCyc RXN-5463; KEGG R06238
Rhea entry RHEA:29519.
